NSF/ Pick1 AMPA glutamate receptor clustering
Organism: Rattus norvegicus
Type: Gene Ontology causal activity model

Steps, upstream to downstream:
1. protein binding, enabled by Nsf [PMID 11931741]
   input: Napa [PMID 11931741]
   part of: positive regulation of protein-containing complex disassembly [PMID 11931741]
   is constitutively upstream of step 4 (Nsf ATP hydrolysis activity) [PMID 11931741]
2. ionotropic glutamate receptor binding, enabled by Pick1 [PMID 10027300]
   input: Gria2 [PMID 11931741]
   occurs in: excitatory synapse [PMID 10027300]
   part of: AMPA glutamate receptor clustering (input Gria2) [PMID 10027300]
   provides input for step 3 (Nsf protein-containing complex binding) [PMID 11931741]
3. protein-containing complex binding, enabled by Nsf [PMID 11931741]
   part of: positive regulation of protein-containing complex disassembly [PMID 11931741]
   provides input for step 4 (Nsf ATP hydrolysis activity) [PMID 11931741]
4. ATP hydrolysis activity, enabled by Nsf [PMID 11931741]
   has part: ATP-dependent activity [PMID 11931741]
   input: ATP [PMID 11931741]
   part of: positive regulation of protein-containing complex disassembly [PMID 11931741]
   directly negatively regulates (-) step 2 (Pick1 ionotropic glutamate receptor binding) [PMID 11931741]

Gene products: Gria2, Napa, Nsf, Pick1